IGHV1-46: pathway-derived functional interactions
Reactome functional interaction network. Organism: Homo sapiens.

- IGHV1-46 acts on [catalysis, same complex, shared input] VAV2, VAV3.
- IGHV1-46 acts on [catalysis] C2, C4A, C4B, GAB2, GRAP2, ITK, LAT, LAT2, LCP2, PRKCQ, RAC1, SHC1, TEC.
- IGHV1-46 acts on and is acted on by [activation, catalysis, same complex, shared input] C1QA, C1QB, C1QC.
- IGHV1-46 acts on and is acted on by [catalysis, same complex, shared input] BLNK, BTK, CD247, CD3G, CD79A, CD79B, FCGR1A, FCGR2A, FCGR3A, GRB2, IGHD, IGHG1, IGHG2, IGHG3, IGHG4, IGHM, IGHV1-2, IGKC, IGKV1-12, IGKV1-16, IGKV1-17, IGKV1-33, IGKV1-39, IGKV1-5, IGKV1D-12, IGKV1D-16, IGKV2-29, IGKV2-30, IGKV2D-28, IGKV2D-30, IGKV2D-40, IGKV3-11, IGKV3-15, IGKV3-20, IGKV3D-20, IGKV4-1, IGKV5-2, IGLC1, IGLC2, IGLC3, IGLC6, IGLC7, IGLV, IGLV1-40, IGLV1-44, IGLV1-47, IGLV1-51, IGLV2-11, IGLV2-14, IGLV2-23, IGLV2-8, IGLV3-1, IGLV3-19, IGLV3-21, IGLV3-25, IGLV3-27, IGLV6-57, IGLV7-43, NCK1, PLCG1, PLCG2, SH3KBP1, SOS1, V1-11, V1-13, V1-16, V1-20, V1-3, V1-5, V1-7, V1-9, V2-11, V2-15, V2-17, V2-19, V2-8, V3-2, V3-3, V3-4, V4-1, V4-2, V4-6, V5-1, V5-4, V5-6, VAV1.
- IGHV1-46 acts on and is acted on by [catalysis, shared input] IGHV, IGHV1-69, IGHV2-5, IGHV2-70, IGHV3-11, IGHV3-13, IGHV3-23, IGHV3-30, IGHV3-33, IGHV3-48, IGHV3-53, IGHV3-7, IGHV3-9, IGHV4-34, IGHV4-39, IGHV4-59, IGHV7-81.
- IGHV1-46 inhibits (-) and is acted on by [catalysis, inhibition, same complex] LYN.
- IGHV1-46 inhibits (-) and is acted on by [catalysis, inhibition] BLK, FYN.
- IGHV1-46 is acted on by [activation] CRP.
- IGHV1-46 is acted on by [catalysis, inhibition, same complex, shared input] SYK.
- IGHV1-46 is acted on by [catalysis] FGR, HCK, SRC, YES1.
- IGHV1-46 is functionally linked, without direction, to [same complex, same reaction, shared input] CD22, PTPN6.
- IGHV1-46 is functionally linked, without direction, to [same complex, shared input] CRK, DOCK1, ELMO1, ELMO2, FCAMR, FCER1A, FCER1G, FCGR2B, IGLL1, MS4A2, PIK3CA, PIK3CB, PIK3R1, PIK3R2, SERPING1, VPREB1, VPREB3.
- IGHV1-46 is functionally linked, without direction, to [same complex] AMBP, C1R, C1S, IGHA1, IGHA2, IGHE, JCHAIN.
- IGHV1-46 is functionally linked, without direction, to [shared input] ACTR2, ACTR3, ARPC1A, ARPC1B, ARPC2, ARPC3, ARPC4, ARPC5, MYH2, MYO1C.